Relations of Homo sapiens MIR575 in Comparative Toxicogenomics Database, through Pathway Commons

MIR575 is affected by benzo[a]pyrene [PMID 27901495]; biphenyl-4-amine [PMID 24857880]; cadmium dichloride [PMID 20145152]; toluene [PMID 28245982]; valproic acid [PMID 29154799].